MNXR160580: reaction in the MetaNetX namespace

Reaction: Myristoylcardiolipin (MNXM1093401) + glycerol (MNXM89612) = Phosphatidylglycerol ditetradecanoyl (MNXM1093980)
Not balanced or not checked.
Compounds:
- Myristoylcardiolipin (MNXM1093401; biggM:mycdlpn)
- glycerol (MNXM89612; chebi:17754), C3H8O3, charge 0, SMILES OCC(O)CO
- Phosphatidylglycerol ditetradecanoyl (MNXM1093980; biggM:phosglcditetdec)

The same reaction in each source database:
- BiGG PGTGM: Glycerol + Myristoylcardiolipin = Phosphatidylglycerol ditetradecanoyl
